SPOCD1 (Homo sapiens): relations recorded in Comparative Toxicogenomics Database
This database curates links between chemicals and genes. Its gene-to-gene pairs are inferred by rule, often only because both genes are linked to the same chemical, so the cited papers may not show a direct effect.

SPOCD1 has its expression controlled by ESR2; INS [PMID 28628672]; TGFB1 [PMID 30165855].
SPOCD1 is affected by 17beta-estradiol [PMID 20404318, 25321415, 30165855, 31614463]; 2,2',4,4'-Tetrabromodiphenyl ether [PMID 23146750]; 3-isobutyl-1-methyl-7H-xanthine [PMID 28628672]; 4,4'-sulfonyldiphenol [PMID 27685785]; 5-aza-2'-deoxycytidine [PMID 23300844]; BKM120 [PMID 36139627]; N(alpha)-methyl-L-tryptophan [PMID 31054353]; aflatoxin B1 [PMID 22100608, 27153756]; aristolochic acid A [PMID 33212167]; benzene [PMID 19162166]; benzo[a]pyrene [PMID 20064835, 27901495, 32234424]; bisphenol A [PMID 27685785, 28628672, 29275510]; butan-1-ol [PMID 29432896]; butanal [PMID 26079696]; cadmium dichloride [PMID 26472689]; cisplatin [PMID 23300844, 27392435]; cobalt dichloride [PMID 19320972]; cyclosporin A [PMID 25562108]; dexamethasone [PMID 25047013, 28628672]; doxorubicin [PMID 29803840]; ethanol [PMID 29432896]; flame retardant [PMID 27219277]; formaldehyde [PMID 20655997]; hydrogen peroxide [PMID 32949572]; indometacin [PMID 28628672].
SPOCD1 is affected by paracetamol [PMID 22230336]; pioglitazone [PMID 30031879]; poly(ethylene glycol) [PMID 24888373]; polychlorobiphenyl [PMID 21334430]; propanal [PMID 26079696]; quercetin [PMID 21632981]; silicon dioxide [PMID 25895662]; sodium arsenite [PMID 34032870]; sotorasib [PMID 36139627]; temozolomide [PMID 31758290]; trametinib [PMID 36139627]; trichostatin A [PMID 26705709]; valproic acid [PMID 23179753, 25979313].